Reaction: H2O + N-Acetyl-L-valine <-> L-Valine + Acetate (SABIO-RK)

Lactococcus lactis subsp. cremoris: aminoacylase (EC 3.5.1.14), Q9AH13. Source: Purification and characterisation of a lactococcal aminoacylase (PMID 12682714).
  N-Acetyl-L-valine + H2O => Acetate + L-Valine; rate law Michaelis-Menten; recombinant; pH 7, 30 °C; Km(N-Acetyl-L-valine) 0.0025 ± 0.0004 M, Vmax 0.00419 ± 0.0003167 mol s^-1 g^-1, concentration(N-Acetyl-L-valine) 0.001 to 0.04 M, concentration(unknown compound) 0.02 mg/ml